Organism: Pseudomonas aeruginosa PAO1
Location: Cytoplasmic
General function: regulation of transcription, DNA-templated, positive regulation of multi-organism process, pathogenesis
Specific function: DNA binding, sequence-specific DNA binding transcription factor activity

Protein: transcriptional regulator Vfr cyclic AMP receptor-like protein (vfr, PA0652)